Reaction: UDP-N-acetyl-alpha-D-mannosamine (MNXM1101258) + N-Acetyl-D-glucosaminyldiphosphoundecaprenol (MNXM1363752) = UDP (MNXM1102128) + N-Acetyl-beta-D-mannosaminyl-1,4-N-acetyl-D-glucosaminyldiphosphoundecaprenol (MNXM1368941) + H(+) (MNXM1)
Mass and charge balanced.

The same reaction in each source database:
- KEGG: UDP-N-acetyl-D-mannosamine + N-Acetyl-D-glucosaminyldiphosphoundecaprenol <=> UDP + N-Acetyl-beta-D-mannosaminyl-1,4-N-acetyl-D-glucosaminyldiphosphoundecaprenol

Names: UDP-N-acetyl-alpha-D-mannosamine:N-acetyl-alpha-D-glucosaminyldiphospho-ditrans,octacis-undecaprenol 4-beta-N-acetylmannosaminyltransferase (configuration-inverting); N-acetylglucosaminyldiphosphoundecaprenol N-acetyl-beta-D-mannosaminyltransferase
EC numbers: 2.4.1.187 (N-acetylglucosaminyldiphosphoundecaprenol N-acetyl-beta-D-mannosaminyltransferase)
Source identifiers: KEGG R05566
MetaNetX MNXR198196
